MNXR133889: beta-lactamase

Reaction: cefazolin(1-) + H2O = Substituted beta-amino acid
Not balanced or not checked.
Compounds:
- cefazolin(1-) (MNXM727295; chebi:53657), C14H13N8O4S3, charge -1, SMILES CC1=NN=C(SCC2=C(C(=O)[O-])N3C(=O)[C@@H](NC(=O)CN4C=NN=N4)[C@H]3SC2)S1
- H2O (WATER; mnx:WATER), H2O, charge 0, SMILES [H]O[H]
- Substituted beta-amino acid (MNXM740674; sabiorkM:6865)
EC numbers: 3.5.2.6 (beta-lactamase)

The same reaction in each source database:
- SABIO-RK 9662: H2O + Cefazolin = Substituted beta-amino acid
- SABIO-RK 9823: H2O + Cephazoline = Substituted beta-amino acid
